A KEGG ortholog group

## Reactions catalysed
  ATP + N-Acetyl-D-glucosamine <=> ADP + N-Acetyl-D-glucosamine 6-phosphate (R01201)
  ATP + N-Acetylmuramate <=> ADP + N-Acetylmuramic acid 6-phosphate (R13489)

## Pathways
  Amino sugar and nucleotide sugar metabolism (map00520)
  Metabolic pathways (map01100)

## Functional classification
  Enzymes > 2. Transferases > 2.7  Transferring phosphorus-containing groups > 2.7.1  Phosphotransferases with an alcohol group as acceptor > 2.7.1.59  N-acetylglucosamine kinase

Name of this ortholog: N-acetylmuramate/N-acetylglucosamine kinase
KEGG ortholog K28208
Symbol: murK
EC: 2.7.1.-, 2.7.1.59

## Cross-references
  COG: COG2971

## References
  Reith J et al. Characterization of an N-acetylmuramic acid/N-acetylglucosamine kinase of  Clostridium acetobutylicum. J Bacteriol 193:5386-92 (2011) doi:10.1128/JB.05514-11
